MNXR201720: reaction in the MetaNetX namespace

Reaction: hydrogencarbonate [side 1] + iodide [side 2] = hydrogencarbonate [side 2] + iodide [side 1]
Mass and charge balanced. Transport between compartments.
Compounds:
- hydrogencarbonate (MNXM1094693; chebi:17544), CHO3, charge -1, SMILES [H]OC(=O)[O-]
- iodide (MNXM1371248; chebi:16382), I, charge -1, SMILES [I-]

The same reaction in each source database:
- Rhea 72375: iodide(in) + hydrogencarbonate(out) = iodide(out) + hydrogencarbonate(in)
